superpathway of butirocin biosynthesis

Source: MetaCyc pathway diagram

Processes:
1. D-glucopyranose 6-phosphate => phosphate + 2-deoxy-L-scyllo-inosose
   catalysed by: KanC; NeoC; BtrC
2. 2-deoxy-L-scyllo-inosose + gln => 2-deoxy-scyllo-inosamine + 2-oxoglutaramate
   catalysed by: NeoB; BtrR; KanB
3. 2-deoxy-scyllo-inosamine + SAM => 5'-deoxyadenosine + 3-amino-2,3-dideoxy-scyllo-inosose + H+ + met
   catalysed by: BtrN
4. 3-amino-2,3-dideoxy-scyllo-inosose + gln => 2-oxoglutaramate + 2-deoxystreptamine
   catalysed by: KanB; BtrR; NeoB
5. UDP-N-acetyl-α-D-glucosamine + 2-deoxystreptamine => H+ + UDP + 2'-N-acetylparomamine
   catalysed by: KanF; NeoD; BtrM
6. 2'-N-acetylparomamine + H2O => acetate + paromamine
   catalysed by: KanN; NeoL; BtrD
7. paromamine + O2 => hydrogen peroxide + 6'-dehydroparomamine
   catalysed by: BtrQ; TacB; KanI; NeoG
8. 6'-dehydroparomamine + glu => neamine + 2-oxoglutarate
   catalysed by: BtrB; KacL; NeoN
9. PRPP + neamine => 5''-phosphoribostamycin + diphosphate
   catalysed by: BtrL; NeoM
10. 5''-phosphoribostamycin + H2O => phosphate + ribostamycin
   catalysed by: BtrP; NeoI
11. a 4-(γ-L-glutamylamino)-(S)-2-hydroxy-butanoyl-[BtrI L-glutamyl-carrier protein] + ribostamycin => γ-L-glutamyl-butirosin B + H+ + a BtrI [glutamyl-carrier protein]
   catalysed by: BtrH
12. glu + a BtrI [glutamyl-carrier protein] + ATP => ADP + an L-glutamyl-[BtrI L-glutamyl-carrier protein] + phosphate
   catalysed by: BtrJ (needs or is activated by Mn2+, Mg2+)
13. an L-glutamyl-[BtrI L-glutamyl-carrier protein] + H+ => CO2 + a 4-amino butanoyl-[BtrI L-glutamyl-carrier protein]
   catalysed by: BtrK
14. ATP + a 4-amino butanoyl-[BtrI L-glutamyl-carrier protein] + glu => H+ + a 4-(γ-L-glutamylamino)butanoyl-[BtrI L-glutamyl-carrier protein] + phosphate + ADP
   catalysed by: BtrJ (needs or is activated by Mn2+, Mg2+)
15. FMNH2 + a 4-(γ-L-glutamylamino)butanoyl-[BtrI L-glutamyl-carrier protein] + O2 => H2O + FMN + a 4-(γ-L-glutamylamino)-(S)-2-hydroxy-butanoyl-[BtrI L-glutamyl-carrier protein] + H+
   catalysed by: BtrO
16. γ-L-glutamyl-butirosin B => butirosin B + 5-oxo-L-proline
   catalysed by: BtrG
17. butirosin B => butirosin A

Identifier: PWY-7020
